(R)-mevalonate biosynthesis in Nicotiana sylvestris (Wood tobacco) (South American tobacco)

Class: Metabolic intermediate biosynthesis

Sub-pathway: (R)-mevalonate from acetyl-CoA
Step 3 of 3: 3-hydroxy-3-methylglutaryl-coenzyme A reductase, gene HMGR, UniProt Q01559, EC 1.1.1.34
  (R)-mevalonate + 2 NADP(+) + CoA = (3S)-3-hydroxy-3-methylglutaryl-CoA + 2 NADPH + 2 H(+) [RHEA:15989]
  Location: Endoplasmic reticulum membrane; Multi-pass membrane protein
  Function: Catalyzes the synthesis of mevalonate, the specific precursor of all isoprenoid compounds present in plants. Possible role in plant defense mechanisms as well as in the cell cycle.
